EC 1.2.3.13: 4-hydroxyphenylpyruvate oxidase

Class: Oxidoreductases (EC 1.-.-.-) > Acting on the aldehyde or oxo group of donors (EC 1.2.-.-) > With oxygen as acceptor (EC 1.2.3.-)
Reaction catalysed:
- 2 3-(4-hydroxyphenyl)pyruvate + O2 = 2 4-hydroxyphenylacetate + 2 CO2
Rhea reactions: 2 3-(4-hydroxyphenyl)pyruvate + O2 = 2 4-hydroxyphenylacetate + 2 CO2 (RHEA:17197)
Comments:
- Involved in tyrosine degradation pathway in Arthrobacter sp.
